ZDB-PUB-190516-21 hdac1 in Secondary heart field development
Organism: Danio rerio
Type: Gene Ontology causal activity model
Gene products: hdac1, rarab, ripply3

Steps, upstream to downstream:
1. transcription corepressor activity, enabled by hdac1 [PMID 31091225]
   part of: negative regulation of transcription by RNA polymerase II (input ripply3; input ripply3) [PMID 31091225]
   directly negatively regulates (-) step 3 (ripply3 transcription corepressor activity) [PMID 31091225]
   is causally upstream of or within, positive effect (+) secondary heart field specification [PMID 31091225]
2. DNA-binding transcription repressor activity, RNA polymerase II-specific, enabled by rarab [PMID 31091225]
   input: ripply3 [PMID 31091225]
   part of: negative regulation of transcription by RNA polymerase II (input ripply3; input ripply3) [PMID 31091225]
   indirectly negatively regulates (-) step 3 (ripply3 transcription corepressor activity) [PMID 31091225]
3. transcription corepressor activity, enabled by ripply3 [PMID 31091225]
   is causally upstream of or within, negative effect (-) secondary heart field specification [PMID 31091225]
4. RNA polymerase II cis-regulatory region sequence-specific DNA binding, enabled by rarab [PMID 31091225]
   input: ripply3 [PMID 31091225]
   part of: DNA-binding transcription repressor activity, RNA polymerase II-specific [PMID 31091225]